Mir361 (MGI:MGI:3619368)
GO-CAM causal activity model. Organism: Mus musculus.

Annotated activities:
- Mir361 acts causally upstream of or within sensory perception of sound [expression pattern: PMID 23646144]
Other statements:
- Mir361 (part of RISC complex) [direct assay: PMID 23185045]